Pathway figure: Viral Reorganization of the Secretory Pathway Generates Distinct Organelles for RNA Replication
Paper: Viral Reorganization of the Secretory Pathway Generates Distinct Organelles for RNA Replication. Nai-Yun Hsu, et al. Cell. 2010 May 28;141(5):799-811. PMC2982146, F7
Candidate Homo sapiens genes, from OCR of the figure and alias matching: GBF1, ARF1, SAR1B

Caption: (A) Tail-anchored membrane protein 3A by binding and modulating GBF1/Arf1 promotes PI4KIIIβ recruitment to the membrane bilayer at the expense of coat protein COPI. Recruited PI4KIIIβ will catalyze the production of a PI4P lipid micro-environment (red lipids) that will in turn facilitate the recruitment of 3Dpol from the cytosolic pool to the membrane and promote the synthesis of viral RNA.(B) Uninfected (0 hr): Steady-state exchange of membranes, Golgi enzymes, and cargo through bidirectional trafficking between the ERGIC and Golgi/TGN compartments. Golgi enzymes and cargo are sorted out of Sar1/COPII-labeled ER exit sites into ERGIC compartments whereupon GBF1/Arf1 and COPI coats mediate the trafficking to and from the Golgi/TGN compartments. PI4KIIIβ enzymes are recruited to Golgi/TGN membranes by Arf1 and catalyze the production of PI4P lipids at these membranes.2 hr: Upon infection, newly synthesized viral replication enzymes such as the membrane-bound 3A target to and assemble on secretory organelle membranes but concentrate and initiate viral RNA synthesis on the Golgi/TGN membranes, where the pre-existing (i.e., prior to infection) steady-state pool of PI4P lipids facilitates viral replication protein assembly and RNA replication. Rising levels of 3A combined with its modulation of effector recruitment by GBF1/Arf1 will enhance the recruitment of PI4KIIIβ over COPI, leading to a decreased rate of anterograde transport out of the ERGIC and subsequent disassembly of the Golgi/TGN organelles.4 hr: Enhanced recruitment of PI4KIIIβ over COPI results in the formation of uncoated PI4P lipid-enriched organelles adjacent to ER exit sites. The PI4P lipid-enriched microenvironment of these organelles facilitates the ongoing assembly of newly synthesized viral replication proteins such as RdRp 3Dpol and viral RNA replication.
